Curated chemical-gene interactions, Comparative Toxicogenomics Database (part 6 of 14)
Organism: Homo sapiens

- [[Gasoline co-treated with 1-Butanol] results in increased abundance of [Particulate Matter co-treated with the compound]] which results in decreased expression of GLRX mRNA (PMID 29432896)
- [[Gasoline co-treated with Ethanol] results in increased abundance of [Particulate Matter co-treated with the compound]] which results in decreased expression of GLRX mRNA (PMID 29432896)
- [[Gasoline co-treated with isobutyl alcohol] results in increased abundance of [Particulate Matter co-treated with the compound]] which results in decreased expression of GLRX mRNA (PMID 29432896)
- [Gasoline results in increased abundance of [Particulate Matter co-treated with the compound]] which results in decreased expression of GLRX mRNA (PMID 29432896)
- [[Gasoline co-treated with 1-Butanol] results in increased abundance of [Particulate Matter co-treated with the compound]] which results in decreased expression of GMFB mRNA (PMID 29432896)
- [[Gasoline co-treated with 1-Butanol] results in increased abundance of [Particulate Matter co-treated with the compound]] which results in increased expression of GNA11 mRNA (PMID 29432896)
- [[Gasoline co-treated with 1-Butanol] results in increased abundance of [Particulate Matter co-treated with the compound]] which results in increased expression of GNA15 mRNA (PMID 29432896)
- [[Gasoline co-treated with 1-Butanol] results in increased abundance of [Particulate Matter co-treated with the compound]] which results in increased expression of GNAI2 mRNA (PMID 29432896)
- [[Gasoline co-treated with isobutyl alcohol] results in increased abundance of [Particulate Matter co-treated with the compound]] which results in decreased expression of GNG10 mRNA (PMID 29432896)
- [[Gasoline co-treated with Ethanol] results in increased abundance of [Particulate Matter co-treated with the compound]] which results in decreased expression of GOT1 mRNA (PMID 29432896)
- [[Gasoline co-treated with 1-Butanol] results in increased abundance of [Particulate Matter co-treated with the compound]] which results in increased expression of GPC1 mRNA (PMID 29432896)
- [[Gasoline co-treated with Ethanol] results in increased abundance of [Particulate Matter co-treated with the compound]] which results in increased expression of GPC1 mRNA (PMID 29432896)
- [[Gasoline co-treated with isobutyl alcohol] results in increased abundance of [Particulate Matter co-treated with the compound]] which results in increased expression of GPC1 mRNA (PMID 29432896)
- [Gasoline results in increased abundance of [Particulate Matter co-treated with the compound]] which results in increased expression of GPC1 mRNA (PMID 29432896)
- [[Gasoline co-treated with isobutyl alcohol] results in increased abundance of [Particulate Matter co-treated with the compound]] which results in decreased expression of GPD1L mRNA (PMID 29432896)
- [[Gasoline co-treated with isobutyl alcohol] results in increased abundance of [Particulate Matter co-treated with the compound]] which results in decreased expression of GPR137 mRNA (PMID 29432896)
- [[Gasoline co-treated with 1-Butanol] results in increased abundance of [Particulate Matter co-treated with the compound]] which results in decreased expression of GPR162 mRNA (PMID 29432896)
- [[Gasoline co-treated with Ethanol] results in increased abundance of [Particulate Matter co-treated with the compound]] which results in decreased expression of GPR162 mRNA (PMID 29432896)
- [[Gasoline co-treated with 1-Butanol] results in increased abundance of [Particulate Matter co-treated with the compound]] which results in increased expression of GPRC5A mRNA (PMID 29432896)
- [[Gasoline co-treated with Ethanol] results in increased abundance of [Particulate Matter co-treated with the compound]] which results in increased expression of GPS2 mRNA (PMID 29432896)
- [[Gasoline co-treated with 1-Butanol] results in increased abundance of [Particulate Matter co-treated with the compound]] which results in increased expression of GPT2 mRNA (PMID 29432896)
- [[Gasoline co-treated with Ethanol] results in increased abundance of [Particulate Matter co-treated with the compound]] which results in increased expression of GPT2 mRNA (PMID 29432896)
- [Gasoline results in increased abundance of [Particulate Matter co-treated with the compound]] which results in increased expression of GPT2 mRNA (PMID 29432896)
- [[Gasoline co-treated with Ethanol] results in increased abundance of [Particulate Matter co-treated with the compound]] which results in increased expression of GPX1P1 mRNA (PMID 29432896)
- [[Gasoline co-treated with Ethanol] results in increased abundance of [Particulate Matter co-treated with the compound]] which results in increased expression of GPX3 mRNA (PMID 29432896)
- [[Gasoline co-treated with 1-Butanol] results in increased abundance of [Particulate Matter co-treated with the compound]] which results in increased expression of GPX4 mRNA (PMID 29432896)
- [[Gasoline co-treated with 1-Butanol] results in increased abundance of [Particulate Matter co-treated with the compound]] which results in increased expression of GREM1 mRNA (PMID 29432896)
- [[Gasoline co-treated with Ethanol] results in increased abundance of [Particulate Matter co-treated with the compound]] which results in increased expression of GREM1 mRNA (PMID 29432896)
- [Gasoline results in increased abundance of [Particulate Matter co-treated with the compound]] which results in increased expression of GREM1 mRNA (PMID 29432896)
- [[Gasoline co-treated with 1-Butanol] results in increased abundance of [Particulate Matter co-treated with the compound]] which results in increased expression of GRN mRNA (PMID 29432896)
- [[Gasoline co-treated with 1-Butanol] results in increased abundance of [Particulate Matter co-treated with the compound]] which results in increased expression of GRPEL1 mRNA (PMID 29432896)
- [[Gasoline co-treated with isobutyl alcohol] results in increased abundance of [Particulate Matter co-treated with the compound]] which results in increased expression of GRPEL1 mRNA (PMID 29432896)
- [[Gasoline co-treated with 1-Butanol] results in increased abundance of [Particulate Matter co-treated with the compound]] which results in increased expression of GSS mRNA (PMID 29432896)
- GSTM1 gene polymorphism affects the secretion of the compound (PMID 21359562)
- GSTM1 gene polymorphism affects the susceptibility to the compound (PMID 15036119, 15061915, 15466980)
- GSTM1 protein affects the metabolism of and results in decreased activity of the compound (PMID 15122594)
- GSTM1 protein polymorphism results in increased susceptibility to the compound (PMID 11740339)
- GSTM1 protein results in decreased activity of the compound (PMID 15122594)
- GSTM3 protein polymorphism results in increased susceptibility to the compound (PMID 11289100, 11740339)
- GSTP1 gene affects the susceptibility to the compound (PMID 15938845)
- GSTP1 gene polymorphism affects the susceptibility to the compound (PMID 15466980)
- GSTP1 protein affects the metabolism of and results in decreased activity of the compound (PMID 15122594)
- GSTP1 protein polymorphism results in increased metabolism of the compound (PMID 15917149)
- GSTP1 protein polymorphism results in increased susceptibility to the compound (PMID 11740339)
- GSTP1 protein results in decreased activity of the compound (PMID 15122594)
- GSTT1 gene polymorphism affects the susceptibility to the compound (PMID 12807751)
- GSTT1 protein affects the metabolism of and results in decreased activity of the compound (PMID 15122594)
- GSTT1 protein results in decreased activity of the compound (PMID 15122594)
- [[Gasoline co-treated with isobutyl alcohol] results in increased abundance of [Particulate Matter co-treated with the compound]] which results in decreased expression of GTF2B mRNA (PMID 29432896)
- [[Gasoline co-treated with 1-Butanol] results in increased abundance of [Particulate Matter co-treated with the compound]] which results in increased expression of GTF2F1 mRNA (PMID 29432896)
- [[Gasoline co-treated with isobutyl alcohol] results in increased abundance of [Particulate Matter co-treated with the compound]] which results in decreased expression of GTF2F1 mRNA (PMID 29432896)
- [[Gasoline co-treated with Ethanol] results in increased abundance of [Particulate Matter co-treated with the compound]] which results in decreased expression of GTF2H5 mRNA (PMID 29432896)
- [[Gasoline co-treated with isobutyl alcohol] results in increased abundance of [Particulate Matter co-treated with the compound]] which results in decreased expression of GTPBP4 mRNA (PMID 29432896)
- [[Gasoline co-treated with Ethanol] results in increased abundance of [Particulate Matter co-treated with the compound]] which results in increased expression of GUK1 mRNA (PMID 29432896)
- [[Gasoline co-treated with isobutyl alcohol] results in increased abundance of [Particulate Matter co-treated with the compound]] which results in decreased expression of GYPC mRNA (PMID 29432896)
- [[Gasoline co-treated with 1-Butanol] results in increased abundance of [Particulate Matter co-treated with the compound]] which results in increased expression of H1-10 mRNA (PMID 29432896)
- [Gasoline results in increased abundance of [Particulate Matter co-treated with the compound]] which results in increased expression of H19 mRNA (PMID 29432896)
- [[Gasoline co-treated with Ethanol] results in increased abundance of [Particulate Matter co-treated with the compound]] which results in increased expression of H2AJ mRNA (PMID 29432896)
- [Gasoline results in increased abundance of [Particulate Matter co-treated with the compound]] which results in increased expression of H2AJ mRNA (PMID 29432896)
- [Gasoline results in increased abundance of [Particulate Matter co-treated with the compound]] which results in increased expression of H3-3B mRNA (PMID 29432896)
- [[Gasoline co-treated with isobutyl alcohol] results in increased abundance of [Particulate Matter co-treated with the compound]] which results in decreased expression of H3P16 mRNA (PMID 29432896)
- [Gasoline results in increased abundance of [Particulate Matter co-treated with the compound]] which results in decreased expression of H3P16 mRNA (PMID 29432896)
- [Gasoline results in increased abundance of [Particulate Matter co-treated with the compound]] which results in decreased expression of HACD4 mRNA (PMID 29432896)
- [[Gasoline co-treated with 1-Butanol] results in increased abundance of [Particulate Matter co-treated with the compound]] which results in increased expression of HAS3 mRNA (PMID 29432896)
- [[Gasoline co-treated with Ethanol] results in increased abundance of [Particulate Matter co-treated with the compound]] which results in increased expression of HAS3 mRNA (PMID 29432896)
- [Gasoline results in increased abundance of [Particulate Matter co-treated with the compound]] which results in increased expression of HAS3 mRNA (PMID 29432896)
- [[Gasoline co-treated with Ethanol] results in increased abundance of [Particulate Matter co-treated with the compound]] which results in increased expression of HAX1 mRNA (PMID 29432896)
- [[Gasoline co-treated with 1-Butanol] results in increased abundance of [Particulate Matter co-treated with the compound]] which results in increased expression of HBEGF mRNA (PMID 29432896)
- [[Gasoline co-treated with Ethanol] results in increased abundance of [Particulate Matter co-treated with the compound]] which results in increased expression of HBEGF mRNA (PMID 29432896)
- [Gasoline results in increased abundance of [Particulate Matter co-treated with the compound]] which results in increased expression of HBEGF mRNA (PMID 29432896)
- [[Gasoline co-treated with 1-Butanol] results in increased abundance of [Particulate Matter co-treated with the compound]] which results in decreased expression of HCP5 mRNA (PMID 29432896)
- [[Gasoline co-treated with 1-Butanol] results in increased abundance of [Particulate Matter co-treated with the compound]] which results in decreased expression of HEATR3 mRNA (PMID 29432896)
- [[Gasoline co-treated with 1-Butanol] results in increased abundance of [Particulate Matter co-treated with the compound]] which results in increased expression of HERPUD1 mRNA (PMID 29432896)
- [[Gasoline co-treated with 1-Butanol] results in increased abundance of [Particulate Matter co-treated with the compound]] which results in increased expression of HES4 mRNA (PMID 29432896)
- [[Gasoline co-treated with 1-Butanol] results in increased abundance of [Particulate Matter co-treated with the compound]] which results in increased expression of HGS mRNA (PMID 29432896)
- [[Gasoline co-treated with 1-Butanol] results in increased abundance of [Particulate Matter co-treated with the compound]] which results in decreased expression of HIRIP3 mRNA (PMID 29432896)
- [[Gasoline co-treated with isobutyl alcohol] results in increased abundance of [Particulate Matter co-treated with the compound]] which results in decreased expression of HIRIP3 mRNA (PMID 29432896)
- [Gasoline results in increased abundance of [Particulate Matter co-treated with the compound]] which results in decreased expression of HIRIP3 mRNA (PMID 29432896)
- [[Gasoline co-treated with isobutyl alcohol] results in increased abundance of [Particulate Matter co-treated with the compound]] which results in decreased expression of HMGB1P10 mRNA (PMID 29432896)
- [[Gasoline co-treated with isobutyl alcohol] results in increased abundance of [Particulate Matter co-treated with the compound]] which results in decreased expression of HMGB3 mRNA (PMID 29432896)
- [Gasoline results in increased abundance of [Particulate Matter co-treated with the compound]] which results in decreased expression of HMGB3 mRNA (PMID 29432896)
- [[Gasoline co-treated with 1-Butanol] results in increased abundance of [Particulate Matter co-treated with the compound]] which results in decreased expression of HMGCR mRNA (PMID 29432896)
- [[Gasoline co-treated with Ethanol] results in increased abundance of [Particulate Matter co-treated with the compound]] which results in decreased expression of HMGCR mRNA (PMID 29432896)
- [[Gasoline co-treated with isobutyl alcohol] results in increased abundance of [Particulate Matter co-treated with the compound]] which results in decreased expression of HMGCR mRNA (PMID 29432896)
- [Gasoline results in increased abundance of [Particulate Matter co-treated with the compound]] which results in decreased expression of HMGCR mRNA (PMID 29432896)
- [[Gasoline co-treated with 1-Butanol] results in increased abundance of [Particulate Matter co-treated with the compound]] which results in decreased expression of HMGCS1 mRNA (PMID 29432896)
- [[Gasoline co-treated with Ethanol] results in increased abundance of [Particulate Matter co-treated with the compound]] which results in decreased expression of HMGCS1 mRNA (PMID 29432896)
- [[Gasoline co-treated with isobutyl alcohol] results in increased abundance of [Particulate Matter co-treated with the compound]] which results in decreased expression of HMGCS1 mRNA (PMID 29432896)
- [Gasoline results in increased abundance of [Particulate Matter co-treated with the compound]] which results in decreased expression of HMGCS1 mRNA (PMID 29432896)
- [[Gasoline co-treated with 1-Butanol] results in increased abundance of [Particulate Matter co-treated with the compound]] which results in increased expression of HMOX1 mRNA (PMID 29432896)
- [[Gasoline co-treated with 1-Butanol] results in increased abundance of [Particulate Matter co-treated with the compound]] which results in decreased expression of HMSD mRNA (PMID 29432896)
- [Gasoline results in increased abundance of [Particulate Matter co-treated with the compound]] which results in decreased expression of HNRNPA1 mRNA (PMID 29432896)
- [[Gasoline co-treated with 1-Butanol] results in increased abundance of [Particulate Matter co-treated with the compound]] which results in decreased expression of HNRNPA1P51 mRNA (PMID 29432896)
- [[Gasoline co-treated with 1-Butanol] results in increased abundance of [Particulate Matter co-treated with the compound]] which results in decreased expression of HNRNPA3 mRNA (PMID 29432896)
- [[Gasoline co-treated with Ethanol] results in increased abundance of [Particulate Matter co-treated with the compound]] which results in increased expression of HNRNPA3 mRNA (PMID 29432896)
- [[Gasoline co-treated with isobutyl alcohol] results in increased abundance of [Particulate Matter co-treated with the compound]] which results in increased expression of HNRNPA3 mRNA (PMID 29432896)
- [Gasoline results in increased abundance of [Particulate Matter co-treated with the compound]] which results in decreased expression of HNRNPA3 mRNA (PMID 29432896)
- [[Gasoline co-treated with Ethanol] results in increased abundance of [Particulate Matter co-treated with the compound]] which results in decreased expression of HNRNPK mRNA (PMID 29432896)
- [[Gasoline co-treated with isobutyl alcohol] results in increased abundance of [Particulate Matter co-treated with the compound]] which results in decreased expression of HNRNPK mRNA (PMID 29432896)
- [[Gasoline co-treated with 1-Butanol] results in increased abundance of [Particulate Matter co-treated with the compound]] which results in decreased expression of HOXB2 mRNA (PMID 29432896)
- [[Gasoline co-treated with isobutyl alcohol] results in increased abundance of [Particulate Matter co-treated with the compound]] which results in decreased expression of HOXB2 mRNA (PMID 29432896)
- [[Gasoline co-treated with isobutyl alcohol] results in increased abundance of [Particulate Matter co-treated with the compound]] which results in decreased expression of HPS6 mRNA (PMID 29432896)
- [[Gasoline co-treated with Ethanol] results in increased abundance of [Particulate Matter co-treated with the compound]] which results in increased expression of HSBP1L1 mRNA (PMID 29432896)
- [[Gasoline co-treated with 1-Butanol] results in increased abundance of [Particulate Matter co-treated with the compound]] which results in decreased expression of HSCB mRNA (PMID 29432896)
- [[Gasoline co-treated with 1-Butanol] results in increased abundance of [Particulate Matter co-treated with the compound]] which results in decreased expression of HSD17B7 mRNA (PMID 29432896)
- [[Gasoline co-treated with isobutyl alcohol] results in increased abundance of [Particulate Matter co-treated with the compound]] which results in decreased expression of HSD17B8 mRNA (PMID 29432896)
- [the compound co-treated with Polychlorinated Biphenyls co-treated with Hydrocarbons, Chlorinated co-treated with Dibenzofurans, Polychlorinated] results in decreased expression of HSD3B2 mRNA (PMID 16650473)
- [[Gasoline co-treated with Ethanol] results in increased abundance of [Particulate Matter co-treated with the compound]] which results in decreased expression of HSPA1B mRNA (PMID 29432896)
- [Gasoline results in increased abundance of [Particulate Matter co-treated with the compound]] which results in decreased expression of HSPA1B mRNA (PMID 29432896)
- [[Gasoline co-treated with 1-Butanol] results in increased abundance of [Particulate Matter co-treated with the compound]] which results in increased expression of HSPA6 mRNA (PMID 29432896)
- [[Gasoline co-treated with isobutyl alcohol] results in increased abundance of [Particulate Matter co-treated with the compound]] which results in decreased expression of HSPA8 mRNA (PMID 29432896)
- [Gasoline results in increased abundance of [Particulate Matter co-treated with the compound]] which results in decreased expression of HSPA8 mRNA (PMID 29432896)
- [Gasoline results in increased abundance of [Particulate Matter co-treated with the compound]] which results in decreased expression of HSPA8P5 mRNA (PMID 29432896)
- [[Gasoline co-treated with 1-Butanol] results in increased abundance of [Particulate Matter co-treated with the compound]] which results in increased expression of HSPB1 mRNA (PMID 29432896)
- [[Gasoline co-treated with isobutyl alcohol] results in increased abundance of [Particulate Matter co-treated with the compound]] which results in increased expression of HSPB1 mRNA (PMID 29432896)
- [the compound results in increased abundance of 1-hydroxypyrene] which results in increased expression of HSPB1 protein (PMID 31228248)
- [the compound results in increased abundance of 3-hydroxybenz(a)anthracene] which results in increased expression of HSPB1 protein (PMID 31228248)
- [the compound results in increased abundance of 3-hydroxybenzo(a)pyrene] which results in increased expression of HSPB1 protein (PMID 31228248)
- [[Gasoline co-treated with 1-Butanol] results in increased abundance of [Particulate Matter co-treated with the compound]] which results in increased expression of HYPK mRNA (PMID 29432896)
- [Gasoline results in increased abundance of [Particulate Matter co-treated with the compound]] which results in increased expression of HYPK mRNA (PMID 29432896)
- [[Gasoline co-treated with 1-Butanol] results in increased abundance of [Particulate Matter co-treated with the compound]] which results in decreased expression of ICA1 mRNA (PMID 29432896)
- [Gasoline results in increased abundance of [Particulate Matter co-treated with the compound]] which results in decreased expression of ICA1 mRNA (PMID 29432896)
- [[Gasoline co-treated with 1-Butanol] results in increased abundance of [Particulate Matter co-treated with the compound]] which results in decreased expression of ICA1L mRNA (PMID 29432896)
- [[Gasoline co-treated with 1-Butanol] results in increased abundance of [Particulate Matter co-treated with the compound]] which results in increased expression of ID1 mRNA (PMID 29432896)
- [[Gasoline co-treated with Ethanol] results in increased abundance of [Particulate Matter co-treated with the compound]] which results in increased expression of ID1 mRNA (PMID 29432896)
- [Gasoline results in increased abundance of [Particulate Matter co-treated with the compound]] which results in increased expression of ID1 mRNA (PMID 29432896)
- [[Gasoline co-treated with Ethanol] results in increased abundance of [Particulate Matter co-treated with the compound]] which results in increased expression of ID3 mRNA (PMID 29432896)
- [[Gasoline co-treated with 1-Butanol] results in increased abundance of [Particulate Matter co-treated with the compound]] which results in increased expression of IDH2 mRNA (PMID 29432896)
- [[Gasoline co-treated with Ethanol] results in increased abundance of [Particulate Matter co-treated with the compound]] which results in increased expression of IDH2 mRNA (PMID 29432896)
- [[Gasoline co-treated with Ethanol] results in increased abundance of [Particulate Matter co-treated with the compound]] which results in decreased expression of IDS mRNA (PMID 29432896)
- [[Gasoline co-treated with 1-Butanol] results in increased abundance of [Particulate Matter co-treated with the compound]] which results in increased expression of IER3 mRNA (PMID 29432896)
- [[Gasoline co-treated with Ethanol] results in increased abundance of [Particulate Matter co-treated with the compound]] which results in increased expression of IER3 mRNA (PMID 29432896)
- [Gasoline results in increased abundance of [Particulate Matter co-treated with the compound]] which results in increased expression of IER3 mRNA (PMID 29432896)
- [[Gasoline co-treated with 1-Butanol] results in increased abundance of [Particulate Matter co-treated with the compound]] which results in increased expression of IFFO2 mRNA (PMID 29432896)
- [[Gasoline co-treated with 1-Butanol] results in increased abundance of [Particulate Matter co-treated with the compound]] which results in decreased expression of IFI6 mRNA (PMID 29432896)
- [[Gasoline co-treated with 1-Butanol] results in increased abundance of [Particulate Matter co-treated with the compound]] which results in decreased expression of IFIT1 mRNA (PMID 29432896)
- [Gasoline results in increased abundance of [Particulate Matter co-treated with the compound]] which results in decreased expression of IFIT1 mRNA (PMID 29432896)
- [Air Pollutants results in increased abundance of the compound] which results in increased methylation of IFNG gene (PMID 35287715)
- [Gasoline results in increased abundance of [Particulate Matter co-treated with the compound]] which results in increased expression of IFRD1 mRNA (PMID 29432896)
- [[Gasoline co-treated with 1-Butanol] results in increased abundance of [Particulate Matter co-treated with the compound]] which results in increased expression of IGF1R mRNA (PMID 29432896)
- [[Gasoline co-treated with 1-Butanol] results in increased abundance of [Particulate Matter co-treated with the compound]] which results in increased expression of IGFBP7 mRNA (PMID 29432896)
- [[Gasoline co-treated with Ethanol] results in increased abundance of [Particulate Matter co-treated with the compound]] which results in increased expression of IGFBP7 mRNA (PMID 29432896)
- [Gasoline results in increased abundance of [Particulate Matter co-treated with the compound]] which results in increased expression of IGFBP7 mRNA (PMID 29432896)
- [[Gasoline co-treated with Ethanol] results in increased abundance of [Particulate Matter co-treated with the compound]] which results in increased expression of IGHV1OR21-1 mRNA (PMID 29432896)
- [Gasoline results in increased abundance of [Particulate Matter co-treated with the compound]] which results in increased expression of IGSF3 mRNA (PMID 29432896)
- [[Gasoline co-treated with 1-Butanol] results in increased abundance of [Particulate Matter co-treated with the compound]] which results in decreased expression of IKBIP mRNA (PMID 29432896)
- [Air Pollutants results in increased abundance of the compound] which results in increased methylation of IL10 gene (PMID 35287715)
- [[Gasoline co-treated with 1-Butanol] results in increased abundance of [Particulate Matter co-treated with the compound]] which results in decreased expression of IL10 mRNA (PMID 29432896)
- [the compound results in increased abundance of 1-hydroxypyrene] which results in increased expression of IL16 protein (PMID 31228248)
- [the compound results in increased abundance of 3-hydroxybenz(a)anthracene] which results in increased expression of IL16 protein (PMID 31228248)
- [the compound results in increased abundance of 3-hydroxybenzo(a)pyrene] which results in increased expression of IL16 protein (PMID 31228248)
- [[Gasoline co-treated with 1-Butanol] results in increased abundance of [Particulate Matter co-treated with the compound]] which results in increased expression of IL1A mRNA (PMID 29432896)
- [[Gasoline co-treated with Ethanol] results in increased abundance of [Particulate Matter co-treated with the compound]] which results in increased expression of IL1A mRNA (PMID 29432896)
- [Gasoline results in increased abundance of [Particulate Matter co-treated with the compound]] which results in increased expression of IL1A mRNA (PMID 29432896)
- [[Gasoline co-treated with 1-Butanol] results in increased abundance of [Particulate Matter co-treated with the compound]] which results in increased expression of IL1B mRNA (PMID 29432896)
- [[Gasoline co-treated with Ethanol] results in increased abundance of [Particulate Matter co-treated with the compound]] which results in increased expression of IL1B mRNA (PMID 29432896)
- [[Gasoline co-treated with isobutyl alcohol] results in increased abundance of [Particulate Matter co-treated with the compound]] which results in increased expression of IL1B mRNA (PMID 29432896)
- [Gasoline results in increased abundance of [Particulate Matter co-treated with the compound]] which results in increased expression of IL1B mRNA (PMID 29432896)
- [Industrial Waste results in increased abundance of the compound] which results in increased expression of IL1B protein (PMID 31352259)
- [[Gasoline co-treated with 1-Butanol] results in increased abundance of [Particulate Matter co-treated with the compound]] which results in increased expression of IL24 mRNA (PMID 29432896)
- [[Gasoline co-treated with Ethanol] results in increased abundance of [Particulate Matter co-treated with the compound]] which results in increased expression of IL24 mRNA (PMID 29432896)
- [[Gasoline co-treated with isobutyl alcohol] results in increased abundance of [Particulate Matter co-treated with the compound]] which results in increased expression of IL24 mRNA (PMID 29432896)

Compound: Polycyclic Aromatic Hydrocarbons (MeSH D011084)
